Allopurinol Drug Metabolism Action Pathway (PW144562)

Organism: Homo sapiens
Category: Drug Action

Compounds and other labels in the diagram:
Allopurinol